1-deoxy-D-xylulose 5-phosphate biosynthesis in Neisseria meningitidis serogroup C / serotype 2a (strain ATCC 700532 / DSM 15464 / FAM18)

Class: Metabolic intermediate biosynthesis

Sub-pathway: 1-deoxy-D-xylulose 5-phosphate from D-glyceraldehyde 3-phosphate and pyruvate
Step 1 of 1: 1-deoxy-D-xylulose-5-phosphate synthase, gene dxs (NMC0352), UniProt A1KS32, EC 2.2.1.7
  D-glyceraldehyde 3-phosphate + pyruvate + H(+) = 1-deoxy-D-xylulose 5-phosphate + CO2 [RHEA:12605]
  Cofactors: Mg(2+), thiamine diphosphate
  Function: Catalyzes the acyloin condensation reaction between C atoms 2 and 3 of pyruvate and glyceraldehyde 3-phosphate to yield 1-deoxy-D-xylulose-5-phosphate (DXP).
  Evidence for the pathway: by sequence model
